Organism: Clitocybe nebularis
Specific function: Lectin specific for terminal, non-reducing N-acetylgalactosamine (Gal-NAc)-containing carbohydrates including N,N'-diacetyllactosediamine/LDN (GalNAcbeta1-4GlcNAc, LacdiNAc). Specific also for carbohydrates containing N-acetylglucosamine (-GlcNAc) or N-acetyllactosamine (-Galbeta1-4GlcNAc) at the reducing end. Agglutinates human blood group A, AB, B and O erythrocytes with a strong preference for group A. Agglutinates bovine erythrocytes with a very low specificity (PubMed:19100814, PubMed:22298779). Binds carbohydrates bivalently, which is required for its biological activity (PubMed:22298779). Exhibits insecticidal activity against the fruit fly D.melanogaster, mosquito A.aegypti, and amoebozoa A.castellanii. Has anti-nutritional activity against Colorado potato beetle L.decemlineata, and against worm C.elegans (PubMed:21556921, PubMed:21486374). Has antiproliferative activity against human leukemic T-cells (PubMed:19100814). Has an immunostimulatory effect on human antigen-presenting dendritic cells, which are subsequently able to induce efficient T-cell immune responses (PubMed:22044067).
Domains: RicinB_lectin_2 (PF14200)

Associated metabolites
Lacdinac

Gene Ontology
Molecular function: carbohydrate binding; protein homodimerization activity

References
PMID 19100814, PMID 22298779, PMID 21556921, PMID 21486374

Protein: Ricin B-like lectin (UniProt B2ZRS9, HMDBP13701); also called Clitocybe nebularis lectin, CNL